MNXR201371: brassinosteroid 6-oxygenase

Reaction: 2 reduced [NADPH--hemoprotein reductase] + 6-deoxotyphasterol + 2 O2 = 2 oxidized [NADPH--hemoprotein reductase] + typhasterol + 3 H2O
Not balanced or not checked.
EC numbers: 1.14.14.179 (brassinosteroid 6-oxygenase)

The same reaction in each source database:
- Rhea 70035: 6-deoxotyphasterol + 2 reduced [NADPH--hemoprotein reductase] + 2 O2 = typhasterol + 2 oxidized [NADPH--hemoprotein reductase] + 3 H2O + 2 H(+)
